We examined the deprotection of 61 as a means of confirming the structure assignment
PMC3393807
